Reaction: diphosphate (MNXM11) + neryl cation (MNXM588080) = neryl diphosphate (MNXM1580)
Not balanced or not checked.

The same reaction in each source database:
- ModelSEED: 3 H+ + neryl diphosphate = PPi + neryl cation

Names: RXN-11280.c

Source identifiers: ModelSEED rxn28180
MetaNetX MNXR178219
